Sftpb: innate immunity interactions
Curated in InnateDB. Organism: Mus musculus.

- Complex of 3 interactors (transcriptional regulation; Sftpb dna). chromatin immunoprecipitation assay, epithelial cell of lung, lung, PMID 16998587